Organism: Rattus norvegicus

Ligands in cell-cell communication lists:
- Crh (Corticotropin-releasing hormone): listed by ConnectomeDB2025; inferred from the human pair; PMID 11123370, 15450949, 7692441, 9178757, 9326293, 9851694
- Ucn (Urocortin): listed by ConnectomeDB2025; PMID 11123370, 11416224, 15450949, 8612563, 9423932
- Ucn2 (Urocortin-2): listed by ConnectomeDB2025; inferred from the human pair; PMID 11416224
- Ucn3: listed by ConnectomeDB2025; inferred from the human pair; PMID 11416224

Receptor: Crhr1
Protein name: Corticotropin-releasing hormone receptor 1